Compound: 17-Dehydropreakuammicine hydrate
KEGG compound C22961

Properties:
  Formula: C21H24N2O4
  Exact mass: 368.1736
  Mol weight: 368.43

Reactions:
  17-Dehydropreakuammicine hydrate <=> Akuammicine + Formate (R13331, EC 1.14.19.80)
  17-Dehydropreakuammicine + H2O <=> 17-Dehydropreakuammicine hydrate (R13382, EC 1.14.19.80)

Pathways:
  Indole alkaloid biosynthesis (map00901)
  Biosynthesis of secondary metabolites (map01110)

Cross-references:
  PubChem: 500141092
